Relations of Homo sapiens ARHGAP21 in PhosphoSitePlus, through Pathway Commons

ARHGAP21 has its phosphorylation controlled by AURKB [PMID 22267324, 24719451].